lymphocyte antigen 6 complex locus protein D/E/F/G6/H
KEGG ortholog K06846
Symbol: LY6D_E_F_G6_H

[Functional classification]
  KEGG Orthology (KO) > Brite Hierarchies > Protein families: signaling and cellular processes > Glycosylphosphatidylinositol (GPI)-anchored proteins
  Glycosylphosphatidylinositol (GPI)-anchored proteins > Antigens

[Genes in model organisms]
  Homo sapiens (human): LY6E, LY6H, LY6G6D, LY6G6C, LY6D
  Mus musculus (house mouse): Ly6a, Ly6g6d, Ly6c1, Ly6d, Ly6e, Ly6f, Ly6g2, Ly6h, Ly6g, Ly6i, Ly6m, Ly6g6c, Ly6g6e, Ly6g6g
  Rattus norvegicus (rat): Ly6m, Ly6i, Ly6g6c, Ly6h, Ly6d, Ly6e, Ly6al, Ly6g6e, Ly6g6d, Ly6c
  Danio rerio (zebrafish): si:ch211-207n23.2

[Cross-references]
  GO: 0030548

[References]
  Xu X et al. IFN-stimulated gene LY6E in monocytes regulates the CD14/TLR4 pathway but inadequately restrains the hyperactivation of monocytes during chronic HIV-1 infection. J Immunol 193:4125-36 (2014) doi:10.4049/jimmunol.1401249
  Horie M et al. Isolation and characterization of a new member of the human Ly6 gene family (LY6H). Genomics 53:365-8 (1998) PMID:9799603
  Mallya M et al. Characterization of the five novel Ly-6 superfamily members encoded in the MHC, and detection of cells expressing their potential ligands. Protein Sci 15:2244-56 (2006) doi:10.1110/ps.062242606
  Zhang Q et al. RAG-1 and Ly6D independently reflect progression in the B lymphoid lineage. PLoS One 8:e72397 (2013) doi:10.1371/journal.pone.0072397
